CYTOKININS_7-N-GLUCOSIDE_BIOSYNTHESIS
Arabidopsis thaliana, PlantGSEA

cytokinins 7-N-glucoside biosynthesis

Collection: other

Genes (4):
- DOGT1 (don-glucosyltransferase 1)
- PMR5 (Pmr5/Cas1p GDSL/SGNH-like acyl-esterase family protein (DUF828))
- UGT73C1 (UDP-glucosyl transferase 73C1)
- UGT76C1 (UDP-glucosyl transferase 76C1)
